A KEGG ortholog group

[Reactions catalysed]
- UDP-N-acetyl-alpha-D-glucosamine + beta-D-Galactosyl-1,3-(N-acetyl-beta-D-glucosaminyl-1,6)-N-acetyl-D-galactosaminyl-R <=> UDP + N-Acetyl-beta-D-glucosaminyl-1,3-beta-D-galactosyl-1,3-(N-acetyl-beta-D-glucosaminyl-1,6)-N-acetyl-D-galactosaminyl-R (R04636)
- UDP-N-acetyl-alpha-D-glucosamine + beta-D-Galactosyl-(1->4)-N-acetyl-beta-D-glucosaminyl-(1->3)-beta-D-galactosyl-(1->4)-beta-D-glucosyl-(1<->1)-ceramide <=> UDP + N-Acetyl-D-glucosaminyl-1,3-beta-D-galactosyl-1,4-N-acetyl-beta-D-glucosaminyl-1,3-beta-D-galactosyl-1,4-beta-D-glucosylceramide (R04659)
- UDP-N-acetyl-D-glucosamine + G00025 <=> UDP + G00209 (R05901)
- UDP-N-acetyl-D-glucosamine + nLc6Cer <=> UDP + nLc7Cer (R05974)
- UDP-N-acetyl-D-glucosamine + Paragloboside <=> UDP + nLc5Cer (R05975)
- UDP-N-acetyl-D-glucosamine + Thomsen-Friedenreich antigen <=> UDP + G13153 (R12705)

[Pathways]
- Mucin type O-glycan biosynthesis (map00512)
- Glycosphingolipid biosynthesis - lacto and neolacto series (map00601)
- Metabolic pathways (map01100)

[Functional classification]
- KEGG Orthology (KO) > Brite Hierarchies > Protein families: metabolism > Glycosyltransferases
- Enzymes > 2. Transferases > 2.4  Glycosyltransferases > 2.4.1  Hexosyltransferases > 2.4.1.146  beta-1,3-galactosyl-O-glycosyl-glycoprotein beta-1,3-N-acetylglucosaminyltransferase
- Enzymes > 2. Transferases > 2.4  Glycosyltransferases > 2.4.1  Hexosyltransferases > 2.4.1.149  N-acetyllactosaminide beta-1,3-N-acetylglucosaminyltransferase
- Glycosyltransferases > Glycan extension > Type 2 chain/Poly-N-acetyllactosamine

Name of this ortholog: beta-1,3-N-acetylglucosaminyltransferase 3
KEGG ortholog K07970
Symbol: B3GNT3
EC: 2.4.1.146, 2.4.1.149

[Genes in model organisms]
- Homo sapiens (human): B3GNT3
- Mus musculus (house mouse): B3gnt3
- Rattus norvegicus (rat): B3gnt3
- Danio rerio (zebrafish): b3gnt3.2, b3gnt3.4

[Cross-references]
- GO: 0047223 0008532
- CAZy: GT31

[References]
- Shiraishi N et al. Identification and characterization of three novel beta 1,3-N-acetylglucosaminyltransferases structurally related to the beta 1,3-galactosyltransferase family. J Biol Chem 276:3498-507 (2001) doi:10.1074/jbc.M004800200
- Yeh JC et al. Novel sulfated lymphocyte homing receptors and their control by a Core1 extension beta 1,3-N-acetylglucosaminyltransferase. Cell 105:957-69 (2001) doi:10.1016/S0092-8674(01)00394-4
